MNXR161930: Phospholipid: diacylglycerol acyltransferase (16:0/20:5(5Z,8Z,11Z,14Z,17Z)/20:5(5Z,8Z,11Z,14Z,17Z))

Reaction: 1,2-Diacyl-sn-glycerol(16:0/20:5(5Z,8Z,11Z,14Z,17Z)) + Phosphatidylethanolamine(18:2(9Z,12Z)/20:5(5Z,8Z,11Z,14Z,17Z)) = 1-18:2(9Z,12Z)-2-lysophosphatidylethanolamine + Triacylglycerol (16:0/20:5(5Z,8Z,11Z,14Z,17Z)/20:5(5Z,8Z,11Z,14Z,17Z))
Not balanced or not checked.
Compounds:
- 1,2-Diacyl-sn-glycerol(16:0/20:5(5Z,8Z,11Z,14Z,17Z)) (MNXM1091517; biggM:12dgr160205n3)
- Phosphatidylethanolamine(18:2(9Z,12Z)/20:5(5Z,8Z,11Z,14Z,17Z)) (MNXM1093896; biggM:pe182n6205n3)
- 1-18:2(9Z,12Z)-2-lysophosphatidylethanolamine (MNXM1091656; biggM:1agpe182)
- Triacylglycerol (16:0/20:5(5Z,8Z,11Z,14Z,17Z)/20:5(5Z,8Z,11Z,14Z,17Z)) (MNXM1094184; biggM:tag160205n3205n3)

The same reaction in each source database:
- BiGG PLDAGAT_PALM_EPA_EPA_PE_16_c (Phospholipid: diacylglycerol acyltransferase (16:0/20:5(5Z,8Z,11Z,14Z,17Z)/20:5(5Z,8Z,11Z,14Z,17Z))): 1-18:2(9Z,12Z)-2-lysophosphatidylethanolamine + Triacylglycerol (16:0/20:5(5Z,8Z,11Z,14Z,17Z)/20:5(5Z,8Z,11Z,14Z,17Z)) = 1,2-Diacyl-sn-glycerol(16:0/20:5(5Z,8Z,11Z,14Z,17Z)) + Phosphatidylethanolamine(18:2(9Z,12Z)/20:5(5Z,8Z,11Z,14Z,17Z))
